# EF hand proteins

Organism: Homo sapiens
Source: MitoCarta3.0 (Rath et al. 2021, PMID:33174596)

Members (11):
- EFHD1 (EF-hand domain family member D1): (inner membrane)
- SLC25A13 (solute carrier family 25 member 13): (inner membrane)
- RHOT1 (ras homolog family member T1): (outer membrane)
- SLC25A12 (solute carrier family 25 member 12): (inner membrane)
- SLC25A23 (solute carrier family 25 member 23): (inner membrane)
- SLC25A25 (solute carrier family 25 member 25): (inner membrane)
- SLC25A24 (solute carrier family 25 member 24): (inner membrane)
- MICU1 (mitochondrial calcium uptake 1): (inner membrane)
- RHOT2 (ras homolog family member T2): (outer membrane)
- MICU3 (mitochondrial calcium uptake 3): (inner membrane)
- MICU2 (mitochondrial calcium uptake 2): (inner membrane)

Parent terms: is a Calcium homeostasis
